erythroblast development enabled by hif1al Drer
Organism: Danio rerio
Type: Gene Ontology causal activity model
Gene products: hif1al

Activities:
1. activity of hif1al [mutant phenotype: PMID 33037038]
   is causally upstream of or within erythrocyte development [mutant phenotype: PMID 33037038]
Other statements:
- erythrocyte development
- hif1al
- molecular_function